Organism: Buchnera aphidicola subsp. Acyrthosiphon pisum (strain APS) (Acyrthosiphon pisum symbiotic bacterium)

Member: Phosphatidylglycerol--prolipoprotein diacylglyceryl transferase, gene lgt (BU439), UniProt P57514, EC 2.5.1.145
  L-cysteinyl-[prolipoprotein] + a 1,2-diacyl-sn-glycero-3-phospho-(1'-sn-glycerol) = an S-1,2-diacyl-sn-glyceryl-L-cysteinyl-[prolipoprotein] + sn-glycerol 1-phosphate + H(+) [RHEA:56712]
  Location: Cell inner membrane; Multi-pass membrane protein
  Evidence for the pathway: by sequence model

Pathway: lipoprotein biosynthesis (diacylglyceryl transfer) (protein modification) in Buchnera aphidicola subsp. Acyrthosiphon pisum (strain APS) (Acyrthosiphon pisum symbiotic bacterium).
